Reaction: 6 D-glucose = Dextrin + 5 H2O
Not balanced or not checked.
Compounds:
- D-glucose (MNXM1364061; chebi:4167), C6H12O6, charge 0, SMILES OC[C@H]1OC(O)[C@H](O)[C@@H](O)[C@@H]1O
- Dextrin (MNXM737240; seedM:cpd11594)
- H2O (WATER; mnx:WATER), H2O, charge 0, SMILES [H]O[H]

The same reaction in each source database:
- ModelSEED: 5 H2O + Dextrin = 6 D-Glucose

Names: Maltodextrin glucosidase (dextrin)

Source identifiers: ModelSEED rxn09989
MetaNetX MNXR136140
